Organism: Homo sapiens

Regulation collected from pathway and interaction resources:
- HIF1A (Hypoxia-inducible factor 1-alpha) regulates transcription of [this gene product] [HTRIdb, PAZAR, ReMap, DoRothEA confidence B; PMID 19828020]

Intercellular roles and location: intracellular, transmembrane, transmembrane predicted

Target: XXYLT1
Identifier: Q8NBI6
Protein name: Xyloside xylosyltransferase 1